Relations of Homo sapiens NCOA3 in Comparative Toxicogenomics Database, through Pathway Commons
Pathway Commons computed the links between genes from records about chemicals. Many just mean that two genes share a chemical or a treatment in the cited papers.

NCOA3 changes the state of AHR [PMID 12024042]; ARNT [PMID 12024042]; MAPK1; MAPK3.
NCOA3 controls expression of AR [PMID 16877366]; CCNG2; CYP1A1 [PMID 12024042]; CYP2B6; IL6 [PMID 24771768]; PTEN; SLC30A10 [PMID 25279795].
NCOA3 has its expression controlled by INS [PMID 28628672]; NOG [PMID 27188386].
NCOA3 has its state changed by ABCC10 [PMID 15650019, 19841739]; ADIPOQ [PMID 17157789, 17395694, 17872375, 17910454, 18997820, 19081562 and 10 more]; AKR1C3 [PMID 17157789, 17395694, 17872375, 17910454, 18997820, 19010312 and 11 more]; ALDH1A1 [PMID 15578590, 16456540, 17307735, 27793605]; ALDH1A2 [PMID 10862743, 12547725, 15578590, 16166285, 16368932, 16456540 and 6 more]; ALDH1A3 [PMID 15578590, 16207763, 16456540, 16836633, 17307735, 17473173 and 3 more]; AQP7 [PMID 11972053, 32406909]; AQP9 [PMID 11972053, 19341753, 32406909]; AS3MT [PMID 28537708, 32406909]; BMP15 [PMID 17157789, 17395694, 17872375, 17910454, 18997820, 19620290 and 10 more]; BMP2 [PMID 17157789, 17395694, 17872375, 17910454, 18997820, 19620290 and 10 more]; BRCA1 [PMID 18997820]; CD247 [PMID 15578590, 15919092, 24792400]; CD28 [PMID 15578590, 15919092, 24792400]; CD3D [PMID 15578590, 15919092, 24792400]; CD3E [PMID 15578590, 15919092, 24792400]; CD3G [PMID 15578590, 15919092, 24792400]; CGA [PMID 17157789, 17395694, 17872375, 17910454, 18997820, 19501113 and 12 more]; CGB3 [PMID 8263139, 17157789, 17395694, 17872375, 17910454, 18191855 and 16 more]; CGB5 [PMID 8263139, 17157789, 17395694, 17872375, 17910454, 18191855 and 16 more]; CGB8 [PMID 8263139, 17157789, 17395694, 17872375, 17910454, 18191855 and 16 more]; COMT [PMID 15288375, 17157789, 17395694, 17872375, 17910454, 18997820 and 10 more]; CTSL [PMID 23968587, 32406909]; CYP19A1 [PMID 9435150, 16024248, 16030167, 16054388, 16569475, 17157789 and 18 more]; CYP1A1 [PMID 15276085, 17157789, 17395694, 17872375, 17910454, 18997820 and 11 more].
NCOA3 has its state changed by CYP1A2 [PMID 12814970, 15276085, 20846786, 27156127]; CYP1B1 [PMID 15276085, 15479032, 20846786, 27156127]; CYP26A1 [PMID 15578590, 16456540, 17307735, 18059332]; CYP26B1 [PMID 15578590, 16456540, 17307735, 29379198]; CYP27B1 [PMID 15578590, 15919092, 16494812, 21542014, 26704532]; CYP2B6 [PMID 23524664, 31312845]; CYP2C19 [PMID 9714305, 17157789, 17395694, 17872375, 17910454, 18997820 and 10 more]; ESR1 [PMID 16061840, 17157789, 17395694, 17872375, 17910454, 17962382 and 11 more]; ESRRA [PMID 17157789, 17395694, 17872375, 17910454, 18997820, 19620290 and 10 more]; FGF23 [PMID 15264182, 15578590, 15917335, 15919092, 16020653]; FGF8 [PMID 17157789, 17395694, 17872375, 17910454, 18997820, 19620290 and 9 more]; FGF9 [PMID 17157789, 17395694, 17872375, 17910454, 18997820, 19620290 and 10 more]; FOXA1 [PMID 22596188]; FSHB [PMID 8263139, 17028438, 17157789, 17395694, 17872375, 17910454 and 26 more]; GC [PMID 6894152, 15578590, 15919092]; GDF9 [PMID 17157789, 17395694, 17872375, 17910454, 18997820, 19620290 and 10 more]; GSTO1 [PMID 16930657, 32406909]; HCAR2 [PMID 15578590, 16386710, 16456540, 17307735]; HCAR3 [PMID 15578590, 16386710, 16456540, 17307735]; HMOX1 [PMID 15578590, 16456540, 17307735, 21660147]; HSD17B1 [PMID 16054388, 17157789, 17395694, 17872375, 17910454, 18855374 and 11 more]; HSD17B12 [PMID 16166196, 17157789, 17280614, 17395694, 17641292, 17872375 and 12 more]; HSD17B2 [PMID 16054388, 17157789, 17395694, 17872375, 17910454, 18997820 and 10 more]; HSD17B4 [PMID 16054388, 17157789, 17395694, 17872375, 17910454, 18997820 and 10 more]; HSD17B7 [PMID 16054388, 17157789, 17395694, 17872375, 17910454, 18997820 and 10 more].
NCOA3 has its state changed by IGF1 [PMID 17157789, 17395694, 17656051, 17872375, 17910454, 18997820 and 16 more]; IGF2 [PMID 17157789, 17395694, 17872375, 17910454, 18997820, 19620290 and 10 more]; LHB [PMID 8263139, 17157789, 17395694, 17872375, 17910454, 18997820 and 12 more]; MMP9 [PMID 16456540]; NAMPT [PMID 17157789, 17395694, 17872375, 17910454, 18997820, 19620290 and 10 more]; PNP [PMID 12928150, 19248796, 32406909]; PPARG [PMID 15578590, 16456540, 17307735]; PRL [PMID 2943108, 12650681, 17157789, 17395694, 17872375, 17910454 and 11 more]; PTGDS [PMID 15578590, 16386710, 16456540, 17307735]; PTGS1 [PMID 15578590, 16386710, 16456540, 17307735]; PTH [PMID 15578590, 15891005, 15919092]; RARA [PMID 16456540]; RDH10 [PMID 15578590, 16456540, 16982809, 17307735]; RXRA [PMID 16456540]; SDR16C5 [PMID 15578590, 16456540, 17307735, 27793605]; SLC22A6 [PMID 21244849, 27156127]; SLC31A1 [PMID 15650019, 25594011]; SLCO1B1 [PMID 16479312, 32406909]; SULT1E1 [PMID 17157789, 17395694, 17872375, 17910454, 18997820, 19620290 and 9 more]; TGFB1 [PMID 17157789, 17395694, 17872375, 17910454, 18635743, 18997820 and 10 more]; TNF [PMID 16030167, 17157789, 17395694, 17872375, 17910454, 18997820 and 10 more].
NCOA3 is affected by (-)-gambogic acid [PMID 19433130]; 17beta-estradiol [PMID 16474171, 16739346, 17157789, 17395694, 17872375, 17910454 and 15 more]; 17beta-hydroxy-17-methylestra-4,9,11-trien-3-one [PMID 11981028, 28751236]; 1alpha,25-dihydroxy-2beta-(3-hydroxypropoxy)vitamin D3 [PMID 20947021]; 2,3,4,7,8-Pentachlorodibenzofuran [PMID 21703235]; 2,3,7,8-tetrachlorodibenzodioxine [PMID 12024042, 20106945, 21632981, 21703235, 22596188, 24299737]; 3-isobutyl-1-methyl-7H-xanthine [PMID 28628672]; 4,4'-sulfonyldiphenol [PMID 28751236, 29389661]; Benzo[ghi]perylene [PMID 35182551]; CGP 52608 [PMID 28238834]; Copper [PMID 20971185, 30911355]; Delta(9)-tetrahydrocannabinol [PMID 16597638]; FR900359 [PMID 37730182]; Mercury [PMID 16823088]; Mitotane [PMID 31312845]; N-benzyloxycarbonyl-L-leucyl-L-leucyl-L-leucinal [PMID 16456540]; Phenoxybenzamine [PMID 31312845]; Resveratrol [PMID 18089832, 20846786, 24771768]; Zinc deficiency [PMID 18356318]; afimoxifene [PMID 28704378]; aflatoxin B1 [PMID 30157460]; all-trans-retinoic acid [PMID 15578590, 16456540, 17218384, 17307735, 20488242, 23724009 and 1 more]; androst-4-ene-3,17-dione [PMID 16467117]; arsenite(3-) [PMID 31646340, 32406909]; bazedoxifene [PMID 28704378].
NCOA3 is affected by benzamide [PMID 17157789]; benzo[a]pyrene [PMID 20106945, 21632981, 22316170, 26238291]; benzo[a]pyrene diol epoxide I [PMID 17944540, 19150397, 26238291]; benzoates [PMID 29472718]; bisphenol A [PMID 16474171, 19379760, 19590682, 23620208, 24884420, 25181051 and 3 more]; bisphenol F [PMID 28628672]; bortezomib [PMID 20977926]; butamben [PMID 12198127]; cadmium atom [PMID 31646340]; caffeine [PMID 35688186]; calcitriol [PMID 15578590, 15919092]; carbamazepine [PMID 24752500]; chelator [PMID 30911355]; cisplatin [PMID 15650019]; clemizole [PMID 31312845]; cobalt dichloride [PMID 19376846]; coumarin [PMID 35688186]; coumestrol [PMID 19167446]; crocidolite asbestos [PMID 17331233]; cyclosporin A [PMID 20106945]; cyproterone acetate [PMID 28751236]; deguelin [PMID 19365708]; dexamethasone [PMID 28628672]; diclofenac [PMID 24752500]; diethylstilbestrol [PMID 32088792].
NCOA3 is affected by dorsomorphin [PMID 27188386]; estrone [PMID 21767602]; flavonol [PMID 26238175]; fulvestrant [PMID 24771768, 31646340]; galangin [PMID 26238175]; genistein [PMID 16474171, 27156127]; indometacin [PMID 28628672]; kaempferol [PMID 20846786]; leflunomide [PMID 28988120]; melatonin [PMID 29330934]; methylarsonous acid [PMID 23487506]; methylmercury chloride [PMID 28001369]; naphthoquinone [PMID 23811387]; nickel atom [PMID 24768652]; ochratoxin A [PMID 29098329]; paclitaxel [PMID 15650019]; paracetamol [PMID 22230336, 33387578]; permethrin [PMID 31312845]; phenylmercury acetate [PMID 26272509, 27188386]; polychlorobiphenyl [PMID 16474171]; raloxifene hydrochloride [PMID 17395694, 17872375]; silver molecular entity [PMID 29703973]; sunitinib [PMID 31533062]; tamoxifen [PMID 17157789, 17395694, 20215421, 20332317]; temozolomide [PMID 31758290].
NCOA3 is affected by testosterone enanthate [PMID 17440010]; torcetrapib [PMID 23228038]; trichostatin A [PMID 24935251, 26272509, 27188386, 28542535]; urethane [PMID 28818685]; valproic acid [PMID 19101580, 24935251, 26272509, 27188386, 28001369].
NCOA3 is in a complex with AHR; AR [PMID 16951154]; CCNG2; CYP1A1; CYP1B1; CYP24A1; CYP2B6; ESR1 [PMID 15808510, 16331275]; FOXA1; G3BP1; GREB1; H19; HAS2; IGF1; IL6; KLRC1; KLRC3; NKD1; NR1I2; NR1I3; PTGS2; RARA; RORA; RXRA; SPATA13.
NCOA3 is in a complex with TFF1; TMEM121B; VDR; XBP1.